A KEGG ortholog group

Functional classification:
* KEGG Orthology (KO) > Brite Hierarchies > Protein families: signaling and cellular processes > Transporters
* Transporters > Other transporters > Electrochemical potential-driven transporters

Name of this ortholog: multicomponent Na+:H+ antiporter subunit E
KEGG ortholog K05569
Symbol: mnhE, mrpE

Genes in model organisms:
* Bacillus subtilis subsp. subtilis 168: mrpE
* Synechocystis sp. PCC 6803: slr2010

Cross-references:
* COG: COG1863
* TC: 2.A.63.1 2.A.63.2

References:
* Hiramatsu T et al. A putative multisubunit Na+/H+ antiporter from Staphylococcus aureus. J Bacteriol 180:6642-8 (1998) PMID:9852009
